Adiponectin and metabolic cardiovascular diseases: Therapeutic opportunities and challenges
Adiponectin and metabolic cardiovascular diseases: Therapeutic opportunities and challenges. Xiaotian Lei, et al. Genes Dis. 2023 Jul;10(4):1525-1536. PMC10311114, F1

Protective effect of adiponectin on the vascular endothelium. Adiponectin promotes endothelial cell survival, differentiation, and migration, and the transition of macrophages from the inflammatory M1 phenotype toward the anti-inflammatory M2 phenotype, and inhibits vascular smooth muscle cell proliferation and migration and foam cell transformation. Adiponectin increases NO production through the PI3K-dependent pathway and AMPK pathway. Moreover, adiponectin directly inhibits atherogenic molecules to regulate atherosclerosis.

Candidate Homo sapiens genes, from OCR of the figure and alias matching: ICAM1, AKT1, AKT2, AKT3, PIK3CA, PIK3CB, PIK3CD, PIK3CG, PIK3R3, PIK3R4, PIK3R5, PIK3R6, PIK3R1, PIK3R2, NOS3, ENO4, APPL1, PRKAA1, PRKAA2, PRKAB1, PRKAB2, PRKAG1, PRKAG2, PRKAG3
